Malonyl-CoA biosynthesis in Acinetobacter baylyi (strain ATCC 33305 / BD413 / ADP1)

Class: Lipid metabolism

Sub-pathway: malonyl-CoA from acetyl-CoA
Step 1 of 1: Acetyl-coenzyme A carboxylase carboxyl transferase subunit beta, gene accD (ACIAD0643), UniProt Q6FEE5, EC 2.1.3.15
  N(6)-carboxybiotinyl-L-lysyl-[protein] + acetyl-CoA = N(6)-biotinyl-L-lysyl-[protein] + malonyl-CoA [RHEA:54728]
  Cofactors: Zn(2+)
  Location: Cytoplasm
  Function: Component of the acetyl coenzyme A carboxylase (ACC) complex. Biotin carboxylase (BC) catalyzes the carboxylation of biotin on its carrier protein (BCCP) and then the CO(2) group is transferred by the transcarboxylase to acetyl-CoA to form malonyl-CoA.
  Evidence for the pathway: by sequence model
